Formyl-methanofurans (cpd27090) in ModelSEED biochemistry

formula C25H30N4O9R, charge -1, mass 776.0; SMILES *[NH2+][C@@H](CCC(=O)N[C@@H](CCC(=O)NCCc1ccc(OCc2coc(CNC=O)c2)cc1)C(=O)[O-])C(=O)[O-]

Synonyms: a 5-formylmethanofuran; a formylmethanofuran

MetaCyc Formyl-methanofurans

Formed in:
- 5-formyl-H4SPT + Methanofurans <=> H+ + tetrahydrosarcinapterin + Formyl-methanofurans (rxn19735, EC 2.3.1.-)
Consumed in:
- H+ + H4MPT + Formyl-methanofurans <=> 5-Formyl-H4MPT + Methanofurans (rxn17445, EC 2.3.1.101)
- H2O + Acceptor + Formyl-methanofurans <=> CO2 + 4 H+ + Donor-H2 + Methanofurans (rxn19729, EC 1.2.99.5)
- H+ + H4MPT + Formyl-methanofurans <=> Methanofurans (rxn44838, EC 2.3.1.101)
- H2O + Formyl-methanofurans <=> Formate + Methanofurans (rxn45531)
- H2O + Formyl-methanofurans + 2 Oxidized-ferredoxins <=> CO2 + H+ + Methanofurans + 2 Reduced-ferredoxins (rxn46184, EC 1.2.7.12)